# Tbx5 (T-box 5)

Organism: Mus musculus
Source: TRRUST v2
Content: regulatory links found by sentence-based text mining and checked by hand

Activated targets (4):
- Atp2a2 (ATPase, Ca++ transporting, cardiac muscle, slow twitch 2): PMID 18378906
- Fgf10 (fibroblast growth factor 10): PMID 12490567
- Ifi204 (interferon activated gene 204): PMID 16556596
- Nppa (natriuretic peptide type A): PMID 14978031

Targets, direction not stated (1):
- Id2 (inhibitor of DNA binding 2): PMID 17604724
